Gossypol
KEGG compound C07667

Properties
Formula: C30H30O8
Exact mass: 518.1941
Mol weight: 518.55

Reactions
2 delta-Cadinene <=> Gossypol (R08371)

Pathways
Sesquiterpenoid and triterpenoid biosynthesis (map00909)
Biosynthesis of terpenoids and steroids (map01062)
Biosynthesis of secondary metabolites (map01110)

Classification
Lipids > PR  Prenol lipids > PR01 Isoprenoids > PR0103 C15 isoprenoids (sesquiterpenes) > PR010333 Cadinane sesquiterpenoids
Phytochemical compounds > Terpenoids > Sesquiterpenoids (C15) > Cadinanes

Cross-references
CAS: 303-45-7
PubChem: 9869
ChEBI: 28584
LIPIDMAPS: LMPR0103330002
KNApSAcK: C00003136 C00038078 C00038103
PDB-CCD: GO3[PDBj]
J-GLOBAL: J21.393D
